A KEGG ortholog group

[Pathways]
- Virion - Bacteriophages T4 and T7 (map03259)

[Functional classification]
- KEGG Orthology (KO) > Brite Hierarchies > Viral protein families > Viral proteins
- Viral proteins > dsDNA viruses (phages) > Escherichia phage

Name of this ortholog: Straboviridae baseplate tail-tube junction protein Gp54
KEGG ortholog K26795
Symbol: gp54

[Cross-references]
- TC: 1.K.1.1.1

[References]
- Ishimoto LK et al. The structure of three bacteriophage T4 genes required for tail-tube assembly. Virology 164:81-90 (1988) PMID:3363870
